MNXR203301: reaction in the MetaNetX namespace

Reaction: diphosphate + hancockiamide G + AMP = (E)-cinnamate + hancockiamide H + ATP
Mass and charge balanced.
Compounds:
- diphosphate (MNXM11; chebi:33019), HO7P2, charge -3, SMILES [H]OP(=O)([O-])OP(=O)([O-])[O-]
- hancockiamide G (MNXM1411847; chebi:231789), C29H31N2O4, charge 1, SMILES COC1=C2OCOC2=CC(C[C@H]2C[NH2+][C@@H](CC3=CC=CC=C3)CN2C(=O)/C=C/C2=CC=CC=C2)=C1
- AMP (MNXM728294; chebi:456215), C10H12N5O7P, charge -2, SMILES NC1=NC=NC2=C1N=CN2[C@@H]1O[C@H](COP(=O)([O-])[O-])[C@@H](O)[C@H]1O
- (E)-cinnamate (MNXM1371727; chebi:15669), C9H7O2, charge -1, SMILES O=C([O-])/C=C/C1=CC=CC=C1
- hancockiamide H (MNXM1411849; chebi:231794), C20H25N2O3, charge 1, SMILES COC1=C2OCOC2=CC(C[C@H]2C[NH2+][C@@H](CC3=CC=CC=C3)CN2)=C1
- ATP (MNXM3; chebi:30616), C10H12N5O13P3, charge -4, SMILES NC1=NC=NC2=C1N=CN2[C@@H]1O[C@H](COP(=O)([O-])OP(=O)([O-])OP(=O)([O-])[O-])[C@@H](O)[C@H]1O

The same reaction in each source database:
- Rhea 81135: hancockiamide H + (E)-cinnamate + ATP = hancockiamide G + AMP + diphosphate
